SERPINA7
Organism: Homo sapiens
Protein name: Thyroxine-binding globulin

Receptors in cell-cell communication lists:
1. SLC16A2 (Monocarboxylate transporter 8): listed by Baccin 2019 (via LIANA), CellTalkDB, Cellinker (via LIANA), LIANA consensus, LRdb, OmniPath ligrecextra, Ramilowski 2015, iTALK; literature supported; PMID 26198319, 32196115, 12871948